phosphodiesterase 8B
Class: enzyme
Family: Phosphodiesterases, 3',5'-cyclic nucleotide (PDEs)
Genes: human PDE8B; mouse Pde8b; rat Pde8b

Ligands:
Approved drug: dipyridamole (inhibitor, inhibition, selective; pIC50 4.3; human; PMID 9784418)